CPN2: pathway-derived functional interactions
Reactome functional interaction network. Organism: Homo sapiens.

CPN2 acts on [catalysis] C3, C5.
CPN2 is acted on by [expression control] EP300, TAF1.
CPN2 is functionally linked, without direction, to [same complex] CPN1.